Pathway figure: Toxicogenomic Approach Reveals a Novel Gene Regulatory Network Active in In Vitro and In Vivo Models of Thyroid Carcinogenesis
Paper: PMC6338918
Possible Homo sapiens genes, matched automatically to the figure's text: TAS1R3, CLEC16A, CPEB2, TENM1, PLCL2, NWD2, OSTF1, APP, KIAA1217, RUNX2, SHOX2, HIVEP3, COL11A1, PRR12, WNT6, OGN, GTF3C6, SLC25A36, HSBP1
